# References for The Bacillus Phage φ29 (a Podovirus) DNA Ejection System (φ29-E) Family (TC 9.B.80)

Albert, A., D. Muñoz-Espín, M. Jiménez, J.L. Asensio, J.A. Hermoso, M. Salas, and W.J. Meijer. (2005). Structural basis for membrane anchorage of viral φ29 DNA during replication. J. Biol. Chem. 280: 42486-42488.
Alcorlo, M., V. González-Huici, J.M. Hermoso, W.J. Meijer, and M. Salas. (2007). The phage φ29 membrane protein p16.7, involved in DNA replication, is required for efficient ejection of the viral genome. J. Bacteriol. 189: 5542-5549.
Asensio, J.L., A. Albert, D. Muñoz-Espín, C. Gonzalez, J. Hermoso, L. Villar, J. Jiménez-Barbero, M. Salas, and W.J. Meijer. (2005). Structure of the functional domain of φ29 replication organizer: insights into oligomerization and dna binding. J. Biol. Chem. 280: 20730-20739.